A glycan

## Properties
- Mass: 1155.1
- Composition: (Gal)2 (GalNAc)1 (GlcNAc)3

## Reactions
- G02047 + 2 UDP-N-acetyl-D-glucosamine <=> G06302 + 2 UDP (R07131, EC 2.4.1.-)

The glycan described above: (Gal)2 (GalNAc)1 (GlcNAc)3
KEGG glycan G06302

## Cross-references
- CCSD
- :
- 1115
- 1116
- 3805
- 4260
- 13778
- 22813
- 23569
- 25213
- 47196
- GlyTouCan:
- G05724WC
- JCGGDB:
- JCGG-STR012352
